MNXR184821: reaction in the MetaNetX namespace

Reaction: (13S)-hydroperoxy-(9Z,11E,15Z)-octadecatrienoate (MNXM732341) = (11Z)-etherolenate (MNXM819043) + H2O (WATER)
Mass and charge balanced.
EC numbers: 4.2.1.M21

The same reaction in each source database:
- MetaCyc RXN-19666: 13(S)-HpOTre => (11Z)-etherolenate + H2O
- ModelSEED rxn42851: 13(S)-HPOT = H2O + (11Z)-etherolenate
